Organism: Paraburkholderia phytofirmans (strain DSM 17436 / LMG 22146 / PsJN) (Burkholderia phytofirmans)

Sub-pathway: sn-glycerol 3-phosphate from glycerol
Step 1 of 1: Glycerol kinase, gene glpK (Bphyt_3321), UniProt B2SYH7, EC 2.7.1.30
  glycerol + ATP = sn-glycerol 3-phosphate + ADP + H(+) [RHEA:21644]
  Regulation: Inhibited by fructose 1,6-bisphosphate (FBP).
  Evidence for the pathway: by sequence model

Pathway: glycerol degradation via glycerol kinase pathway (polyol metabolism) in Paraburkholderia phytofirmans (strain DSM 17436 / LMG 22146 / PsJN) (Burkholderia phytofirmans).
